pathway: Nucleosides and Nucleotides

ModelSEED model template for human. Each reaction is followed by the functional roles that bring it into a model.

ATP + Formate + GAR => ADP + Phosphate + H+ + N-Formyl-GAR (rxn04783; conditional)
  requires: Phosphoribosylglycinamide formyltransferase 2 (EC 2.1.2.-)
ATP + H2CO3 + AIR => ADP + Phosphate + H+ + 5'-Phosphoribosyl-4-carboxy-5-aminoimidazole (rxn05229; conditional)
  requires: Phosphoribosylaminoimidazole carboxylase ATPase subunit (EC 4.1.1.21) AND Phosphoribosylaminoimidazole carboxylase catalytic subunit (EC 4.1.1.21)
S-Dihydroorotate + Ubiquinone-8 => Orotate + Ubiquinol-8 (rxn08335; conditional)
  requires: (Dihydroorotate dehydrogenase electron transfer subunit (EC 1.3.3.1) AND Dihydroorotate dehydrogenase, catalytic subunit (EC 1.3.3.1)) OR Dihydroorotate dehydrogenase (EC 1.3.3.1)
S-Dihydroorotate + Menaquinone 8 => Orotate + Menaquinol 8 (rxn08336; conditional)
  requires: (Dihydroorotate dehydrogenase electron transfer subunit (EC 1.3.3.1) AND Dihydroorotate dehydrogenase, catalytic subunit (EC 1.3.3.1)) OR Dihydroorotate dehydrogenase (EC 1.3.3.1)
H+ [outside] + Uracil [outside] <=> H+ [inside] + Uracil [inside] (rxn05197; conditional)
  requires: Cytosine/purine/uracil/thiamine/allantoin permease family protein OR Uracil permease
H+ [outside] + XAN [outside] <=> H+ [inside] + XAN [inside] (rxn05202; conditional)
  requires: Xanthine permease
H+ [outside] + Cytosine [outside] <=> H+ [inside] + Cytosine [inside] (rxn05527; conditional)
  requires: (Cytosine permease AND Purine-cytosine permease) OR Cytosine/purine/uracil/thiamine/allantoin permease family protein
H+ [outside] + Xanthosine [outside] <=> H+ [inside] + Xanthosine [inside] (rxn05680; conditional)
  requires: Xanthosine permease
H+ [outside] + Thiamin [outside] <=> H+ [inside] + Thiamin [inside] (rxn09657; conditional)
  requires: Cytosine/purine/uracil/thiamine/allantoin permease family protein